Pathway figure: Immune signaling pathways in bovine monocytes
Paper: From Beef to Bees: High-Throughput Kinome Analysis to Understand Host Responses of Livestock Species to Infectious Diseases and Industry-Associated Stress. Antonio Facciuolo, et al. Front Immunol. 2020;11:765. PMC7243914, F4
Text mining of the figure suggests these Homo sapiens genes: IFNG, TLR9, STAT1, TYK2, MYD88, IRAK1, IRAK4, TRAF6, SHE

Caption: Immune signaling pathways in bovine monocytes. Schematic representation of the IFNγ and TLR9 signaling pathways in response to exogenous stimuli and M. avium subsp. paratuberculosis infection. (A) Signaling pathways activated in uninfected bovine monocyte following stimulation with IFNγ, and TLR9 agonist CpG-ODN. Both pathways lead to the downstream phosphorylation of unique intermediates terminating with the translocation of distinct transcriptional activators into the nucleus to induce the expression of pro-inflammatory responses and cytokines. (B) M. paratuberculosis infection of bovine monocytes interferes with IFNγ signaling near the receptor by inducing the expression of SOCS, which disrupts JAK-STAT signaling. M. paratuberculosis infection also dysregulates TLR9 signaling by shunting the response toward the PYK2 pathway effectively blocking the induction of pro-inflammatory responses via MYD88. “P” designates protein in its phosphorylated state. Figure is adapted from Arsenault et al. (, ) and generated using BioRender. AP-1, adaptor protein complex 1; CpG-ODN, cytosine triphosphate-guanine triphosphate oligodeoxynucleotide; IFN, interferon; IKKα, inhibitor of nuclear factor kappa-B kinase subunit alpha; IRAK, interleukin-1 receptor-associated kinase 1; JAK, janus kinase; JNK, c-Jun N-terminal kinase; MEKK, MAPK/ERK kinase; MYD88, myeloid differentiation primary response protein; NFκB, nuclear factor kappa B; PYK, protein-tyrosine kinase; RAC, Ras-related C3 botulinum toxin substrate; SHC, Src homology 2 domain-containing-transforming protein; SOCS, suppressor of cytokine signaling; STAT, signal transducer and activator of transcription; TAK, TGF-beta-activated kinase; TRAF, TNF receptor-associated factor; TYK, non-receptor tyrosine protein kinase; TLR, Toll-like receptor.
